Transcriptome Changes and Metabolic Outcomes After Bariatric Surgery in Adults With Obesity and Type 2 Diabetes
Transcriptome Changes and Metabolic Outcomes After Bariatric Surgery in Adults With Obesity and Type 2 Diabetes. Mamoon Rashid, et al. J Endocr Soc. 2023 Dec 1;8(1):bvad159. PMC10755185, F6

Diagram of the SIRT1 signaling pathway with predicted molecular activity overlaid on A, responders, and B, nonresponders after bariatric surgery. A, Diagram of the canonical SIRT1 signaling pathway showing 23 genes upregulated (red) and 1 downregulated (green) and 48 genes that did not reach statistical significance (gray) 12 months after bariatric surgery (T2) in responders (R). B, In nonresponders (NR), 50 genes were upregulated and 22 genes did not reach statistical significance, along with predictions of biological function. Cell proliferation, inflammation, neurogenesis, and elevated high-density lipoprotein (HDL) cholesterol (colored orange) are predicted to increase, while apoptosis, oxidative stress, hypertension, Alzheimer disease, and renal anemia (colored blue) are predicted to decrease in A, responders, and B, the inverse in NR. The inset square shows that SIRT1 is upregulated in T1 (1) and T2 (2) in R but not in NR (3 and 4). Pathway and molecular activity prediction analyses were generated using QIAGEN Ingenuity Pathway Analysis (IPA, QIAGEN, www.qiagen.com/ingenuity).

Automatic matches of the figure's words to Homo sapiens gene names (unchecked): CFI, ADAM10, BAX, APP, EPO, AGTRAP, NAMPT
